Atp1a3 mouse PMID:25523819
Organism: Mus musculus
Type: Gene Ontology causal activity model

Activities:
1. activity of Atp1a3 [PMID 25523819]
   occurs in: brain [PMID 25523819]
   is causally upstream of or within neuromuscular process [PMID 25523819]
2. activity of Atp1a3 [PMID 25523819]
   is causally upstream of or within response to potassium ion [PMID 25523819]
3. activity of Atp1a3 [PMID 25523819]
   is causally upstream of or within motor behavior [PMID 25523819]
4. activity of Atp1a3 [PMID 25523819]
   is causally upstream of or within memory [PMID 25523819]
5. activity of Atp1a3 [PMID 25523819]
   is causally upstream of or within walking behavior [PMID 25523819]
6. activity of Atp1a3 [PMID 25523819]
   is causally upstream of or within response to chemical [PMID 25523819]
7. activity of Atp1a3 [PMID 25523819]
   is causally upstream of or within response to electrical stimulus [PMID 25523819]
8. activity of Atp1a3 [PMID 25523819]
   is causally upstream of or within regulation of short-term neuronal synaptic plasticity [PMID 25523819]

Gene products: Atp1a3